fused N-acetylglucosamine-1-phosphate uridyltransferase and glucosamine-1-phosphate acetyltransferase (Bifunctional protein glmU, glmU, UniProt P0ACC7)

Organism: Escherichia coli K-12
EC: 2.7.7.23; 2.3.1.157
Copies in the complex: 3

Reactions catalysed
Glucosamine-1P + Acetyl-CoA => N-Acetyl-glucosamine 1-phosphate + Coenzyme A + Hydrogen Ion
N-Acetyl-glucosamine 1-phosphate + Uridine triphosphate + Hydrogen Ion => Uridine diphosphate-N-acetylglucosamine + Pyrophosphate
N-Acetyl-glucosamine 1-phosphate + Uridine triphosphate + Hydrogen Ion => Uridine diphosphate-N-acetylglucosamine + diphosphate

Function
Involved in magnesium ion binding. Catalyzes the last two sequential reactions in the de novo biosynthetic pathway for UDP-GlcNAc. Responsible for the acetylation of Glc-N-1-P to give GlcNAc-1-P and for the uridyl transfer from UTP to GlcNAc-1-P which produces UDP-GlcNAc.